Reaction: I3A [side 1] = I3A [side 2]
Mass and charge balanced. Transport between compartments.
Compounds:
- I3A (MNXM11850; seedM:cpd16241)

The same reaction in each source database:
- ModelSEED: I3A [inside] = I3A [outside]

Names: rll_545

Source identifiers: ModelSEED rxn11330
MetaNetX MNXR136620
